Target: PLEKHB1
Organism: Homo sapiens
Identifier: Q9UF11
Protein name: Pleckstrin homology domain-containing family B member 1

Regulation collected from pathway and interaction resources:
ACVR1 (Activin receptor type-1) acts on PLEKHB1 [HPRD, PhosphoPoint; PMID 15761153]
BMPR1B (Bone morphogenetic protein receptor type-1B) acts on PLEKHB1 [HPRD, PhosphoPoint; PMID 15761153]
TGFBR1 (TGF-beta receptor type-1) acts on PLEKHB1 [HPRD, PhosphoPoint; PMID 15761153]
Transcription factors without a cited paper, each regulates transcription of PLEKHB1: E2F1 [PAZAR, RegNetwork, TRED, DoRothEA confidence A]
Binding partners, no direction known: C10orf55 [HuRI, IntAct; PMID 32296183]; RAP1GDS1 [HINT, HuRI, IntAct; PMID 33961781, 25416956]

Intercellular roles and location: intracellular, transmembrane